Curated chemical-gene interactions, Comparative Toxicogenomics Database
Organism: Gallus gallus

Effects on cell and tissue processes:
- [3,5-diethoxycarbonyl-1,4-dihydrocollidine analog results in increased porphyrin-containing compound biosynthetic process] which results in increased abundance of the compound, in Embryo, Nonmammalian, Hepatocytes, Cells, Cultured (PMID 6525176)
- [Aminolevulinic Acid results in increased porphyrin-containing compound biosynthetic process] which results in increased abundance of the compound, in Embryo, Nonmammalian, Hepatocytes, Cells, Cultured (PMID 6525176)
- ammonium ferric sulfate promotes the reaction [[Glutethimide results in increased porphyrin-containing compound biosynthetic process] which results in increased abundance of the compound], in Hepatocytes, Cells, Cultured (PMID 2759551)
- [benoxaprofen results in increased porphyrin-containing compound biosynthetic process] which results in increased abundance of the compound, in Embryo, Nonmammalian, Hepatocytes, Cells, Cultured (PMID 6525176)
- Cadmium Chloride inhibits the reaction [ferric nitrilotriacetate promotes the reaction [[Glutethimide results in increased porphyrin-containing compound biosynthetic process] which results in increased abundance of the compound]], in Hepatocytes, Cells, Cultured (PMID 2759551)
- Cadmium Chloride inhibits the reaction [[Glutethimide results in increased porphyrin-containing compound biosynthetic process] which results in increased abundance of the compound], in Hepatocytes, Cells, Cultured (PMID 2759551)
- [Cadmium Chloride results in increased porphyrin-containing compound biosynthetic process] which results in increased abundance of the compound, in Hepatocytes, Cells, Cultured (PMID 2759551)
- [Chlorodiphenyl (54% Chlorine) results in increased porphyrin-containing compound biosynthetic process] which results in increased abundance of the compound, in Embryo, Nonmammalian, Hepatocytes, Cells, Cultured (PMID 6525176)
- cobaltous chloride inhibits the reaction [[Glutethimide results in increased porphyrin-containing compound biosynthetic process] which results in increased abundance of the compound], in Hepatocytes, Cells, Cultured (PMID 2759551)
- Cycloheximide inhibits the reaction [ferric nitrilotriacetate promotes the reaction [[Glutethimide results in increased porphyrin-containing compound biosynthetic process] which results in increased abundance of the compound]], in Hepatocytes, Cells, Cultured (PMID 2759551)
- Dactinomycin inhibits the reaction [ferric nitrilotriacetate promotes the reaction [[Glutethimide results in increased porphyrin-containing compound biosynthetic process] which results in increased abundance of the compound]], in Hepatocytes, Cells, Cultured (PMID 2759551)
- [DDT results in increased porphyrin-containing compound biosynthetic process] which results in increased abundance of the compound, in Embryo, Nonmammalian, Hepatocytes, Cells, Cultured (PMID 6525176)
- Deferoxamine inhibits the reaction [[Aminolevulinic Acid results in increased porphyrin-containing compound biosynthetic process] which results in increased abundance of the compound], in Embryo, Nonmammalian, Hepatocytes, Cells, Cultured (PMID 6525176)
- Deferoxamine inhibits the reaction [[Chlorodiphenyl (54% Chlorine) results in increased porphyrin-containing compound biosynthetic process] which results in increased abundance of the compound], in Embryo, Nonmammalian, Hepatocytes, Cells, Cultured (PMID 6525176)
- [Deferoxamine results in increased porphyrin-containing compound biosynthetic process] which results in increased abundance of the compound, in Embryo, Nonmammalian, Hepatocytes, Cells, Cultured (PMID 6525176)
- ferric citrate promotes the reaction [[Glutethimide results in increased porphyrin-containing compound biosynthetic process] which results in increased abundance of the compound], in Hepatocytes, Cells, Cultured (PMID 2759551)
- ferric nitrilotriacetate promotes the reaction [[Aminolevulinic Acid results in increased porphyrin-containing compound biosynthetic process] which results in increased abundance of the compound], in Embryo, Nonmammalian, Hepatocytes, Cells, Cultured (PMID 6525176)
- ferric nitrilotriacetate promotes the reaction [[Chlorodiphenyl (54% Chlorine) results in increased porphyrin-containing compound biosynthetic process] which results in increased abundance of the compound], in Embryo, Nonmammalian, Hepatocytes, Cells, Cultured (PMID 6525176)
- ferric nitrilotriacetate promotes the reaction [[Glutethimide results in increased porphyrin-containing compound biosynthetic process] which results in increased abundance of the compound], in Hepatocytes, Cells, Cultured (PMID 2759551)
- ferric nitrilotriacetate promotes the reaction [[Mephenytoin results in increased porphyrin-containing compound biosynthetic process] which results in increased abundance of the compound], in Hepatocytes, Cells, Cultured (PMID 2759551)
- ferric nitrilotriacetate promotes the reaction [[Metyrapone results in increased porphyrin-containing compound biosynthetic process] which results in increased abundance of the compound], in Embryo, Nonmammalian, Hepatocytes, Cells, Cultured (PMID 6525176)
- ferric nitrilotriacetate promotes the reaction [[Phenobarbital results in increased porphyrin-containing compound biosynthetic process] which results in increased abundance of the compound], in Hepatocytes, Cells, Cultured (PMID 2759551)
- ferric nitrilotriacetate promotes the reaction [[propylisopropylacetamide results in increased porphyrin-containing compound biosynthetic process] which results in increased abundance of the compound], in Hepatocytes, Cells, Cultured (PMID 2759551)
- [Glutethimide results in increased porphyrin-containing compound biosynthetic process] which results in increased abundance of the compound, in Hepatocytes, Cells, Cultured (PMID 2759551)
- [Hexachlorocyclohexane results in increased porphyrin-containing compound biosynthetic process] which results in increased abundance of the compound, in Embryo, Nonmammalian, Hepatocytes, Cells, Cultured (PMID 6525176)
- [Mephenytoin results in increased porphyrin-containing compound biosynthetic process] which results in increased abundance of the compound, in Hepatocytes, Cells, Cultured (PMID 2759551)
- [Metyrapone results in increased porphyrin-containing compound biosynthetic process] which results in increased abundance of the compound, in Embryo, Nonmammalian, Hepatocytes, Cells, Cultured (PMID 6525176)
- [Phenobarbital results in increased porphyrin-containing compound biosynthetic process] which results in increased abundance of the compound, in Hepatocytes, Cells, Cultured (PMID 2759551)
- [Phenobarbital results in increased porphyrin-containing compound biosynthetic process] which results in increased abundance of the compound, in Embryo, Nonmammalian, Hepatocytes, Cells, Cultured (PMID 6525176)
- Piperonyl Butoxide inhibits the reaction [ferric nitrilotriacetate promotes the reaction [[Glutethimide results in increased porphyrin-containing compound biosynthetic process] which results in increased abundance of the compound]], in Hepatocytes, Cells, Cultured (PMID 2759551)
- [Piperonyl Butoxide results in increased porphyrin-containing compound biosynthetic process] which results in increased abundance of the compound, in Hepatocytes, Cells, Cultured (PMID 2759551)
- Proadifen inhibits the reaction [ferric nitrilotriacetate promotes the reaction [[Glutethimide results in increased porphyrin-containing compound biosynthetic process] which results in increased abundance of the compound]], in Hepatocytes, Cells, Cultured (PMID 2759551)
- [propylisopropylacetamide results in increased porphyrin-containing compound biosynthetic process] which results in increased abundance of the compound, in Hepatocytes, Cells, Cultured (PMID 2759551)

Compound: Uroporphyrins (MeSH D014578)
